Pathway: gluconeogenesis
Organism: Glaesserella parasuis serovar 5 (strain SH0165) (Haemophilus parasuis)

Class: Carbohydrate biosynthesis

Member: Phosphoenolpyruvate carboxykinase (ATP), gene pckA (HAPS_0717), UniProt B8F4W1, EC 4.1.1.49
  oxaloacetate + ATP = phosphoenolpyruvate + ADP + CO2 [RHEA:18617]
  Cofactors: Mn(2+)
  Location: Cytoplasm
  Evidence for the pathway: by sequence model
Member: Glucose-6-phosphate isomerase, gene pgi (HAPS_1175), UniProt B8F632, EC 5.3.1.9
  alpha-D-glucose 6-phosphate = beta-D-fructose 6-phosphate [RHEA:11816]
  Location: Cytoplasm
  Function: Catalyzes the reversible isomerization of glucose-6-phosphate to fructose-6-phosphate.
  Evidence for the pathway: by sequence model
